methylphosphonfluoridate
Homo sapiens, Comparative Toxicogenomics Database, MeSH C049499

Methylphosphonfluoridate results in decreased activity of protein:
- ACHE (PMID 25240274)

Interactions in context:
- Obidoxime Chloride promotes the reaction [methylphosphonfluoridate results in decreased activity of ACHE protein] (PMID 25240274)
